A biochemical reaction

Equation:
D-Ribose 1,5-bisphosphate + ATP <=> 5-Phospho-alpha-D-ribose 1-diphosphate + ADP

Compounds:
ATP (C00002, C10H16N5O13P3)
ADP (C00008, C10H15N5O10P2)
5-Phospho-alpha-D-ribose 1-diphosphate (C00119, C5H13O14P3)
D-Ribose 1,5-bisphosphate (C01151, C5H12O11P2)

Substrate-product pairs:
ATP / ADP (RC00002)
5-Phospho-alpha-D-ribose 1-diphosphate / D-Ribose 1,5-bisphosphate (RC00002)

Pathways:
Pentose phosphate pathway (map00030)
Metabolic pathways (map01100)

The reaction described above: ATP:ribose-1,5-bisphosphate phosphotransferase
KEGG reaction R06836

Enzymes:
ribose 1,5-bisphosphate phosphokinase (EC 2.7.4.23)

Orthologs:
ribose 1,5-bisphosphokinase (phnN, K05774): E. coli phnN

Cross-references:
RHEA: 20112
